A glycan

[Properties]
Mass: 1865.7 (Asn)
Composition: (GlcNAc)2 (Man)9 (Asn)1

[Reactions]
H2O + G00010 <=> D-Glucose + G00011 (R05981, EC 3.2.1.207)
G00011 + 4 H2O <=> G00012 + 4 D-Mannose (R05982)
H2O + G00011 <=> D-Mannose + G10694 (R06722, EC 3.2.1.209)
GDP-D-mannose + G00011 <=> GDP + G10694 (R06986, EC 2.4.1.232)

[Pathways]
N-Glycan biosynthesis (map00510)
Various types of N-glycan biosynthesis (map00513)
Metabolic pathways (map01100)
Protein processing in endoplasmic reticulum (map04141)

[Modules]
N-glycan precursor trimming (M00073)
N-glycan biosynthesis, high-mannose type (M00074)

[Orthologs]
mannosyl-oligosaccharide alpha-1,2-mannosidase [EC:3.2.1.113] (K01230)
mannosyl-oligosaccharide alpha-1,3-glucosidase [EC:3.2.1.207] (K05546)

Name of this glycan: (GlcNAc)2 (Man)9 (Asn)1
KEGG glycan G00011

[Cross-references]
CCSD:  1895 1896 1897 1898 1900 1901 2919 2920 2921 3902 5080 5081
6013 6582 6605 6625 7720 7721 7722 7723 7724 7725 8439 11438
13811 14024 14083 16085 21472 21761 22616 24195 25657 26841
29116 29979 30024 30472 31276 33149 33196 34436 35743 36540
36560 37918 38412 38427 38432 38473 38697 39400 40318 41428
41486 41789 41790 43569 43665 44649 45833 45908 47648 50130
50777
GlycomeDB: 244
JCGGDB: JCGG-STR015500
